Coexpression analysis and gene set enrichment analysis (GSEA) of PCAT6
Gene amplification derived a cancer‐testis long noncoding RNA PCAT6 regulates cell proliferation and migration in hepatocellular carcinoma. Shuaizhou Chen, et al. Cancer Med. 2019 Jun;8(6):3017-3025. PMC6558594, F4

Coexpression analysis and gene set enrichment analysis (GSEA) of PCAT6. (A) Heatmap of normalized enrichment score (NES) derived from GSEA of PCAT6 in 371 LIHC samples and 259 testis samples. ***P < 1.60 × 10−5; **P < 0.01; *P < 0.05. (B) The coexpression pattern of PCAT6 and genes in the cell cycle pathway in LIHC and testis samples, respectively. The lead 50 coexpressed genes in LIHC samples are presented. Red line denotes positive correlation and gray line denotes negative correlation. The width of the line denotes the absolute value of the correlation coefficient. (C) The coexpression patterns of PCAT6 and genes in the male gamete generation pathway in LIHC and testis samples, respectively. The lead 50 coexpressed genes in testis samples are presented. Red line denotes positive correlation and gray line denotes negative correlation. The width of the line denotes the absolute value of the correlation coefficient
